Target: RALBP1
Organism: Homo sapiens
Identifier: Q15311
Protein name: RalA-binding protein 1

Regulation collected from pathway and interaction resources:
- RALA (Ras-related protein Ral-A) activates RALBP1 [BioGRID, CA1, Cui2007, HINT, HPRD, IntAct, KEGG, Lit-BM-17, SPIKE, Wang; PMID 7623849, 10393179, 10364219, 14525976, 15592429, 28851898, 7673236, 9422736, 25241761]
- RALB (Ras-related protein Ral-B) activates RALBP1 [CancerCellMap, HINT, HPRD, Lit-BM-17, NetPath, SPIKE, Wang; PMID 9422736, 14525976, 20696399, 32203420, 33214225, 7673236, 21241894, 21686269, 16189514]
- PRKCA (Protein kinase C alpha type) activates RALBP1 [HPRD, PhosphoPoint, PhosphoSite, SIGNOR, SPIKE, Sparser, iPTMnet; PMID 16087181, 17706599, 21411502]
- REPS2 (RalBP1-associated Eps domain-containing protein 2) inhibits RALBP1 [HINT, HPRD, NetPath, Wang; PMID 33961781, 35271311, 9422736]
- CASP8 (Caspase-8) activates RALBP1 [HPRD, Wang; PMID 16227629]
- Signalling regulators without a cited paper, each activates RALBP1: RRAS, RRAS2 [KEGG]
- AR (Androgen receptor) regulates transcription of RALBP1 [HTRIdb; PMID 20610535]
- Small molecules without a cited paper, each acts on RALBP1: 31703, 3385, 5978, 60838 [CancerDrugsDB]
- Phosphorylation at Ser118 by PRKCA [PhosphoSite, Sparser; PMID 21411502]
- Phosphorylation at Thr297 by PRKCA [HPRD, KEA, PhosphoSite, SIGNOR; PMID 16087181]
- Phosphorylation at Ser353 by PRKCA [PhosphoSite]
- Phosphorylation at Ser509 by PRKCA [PhosphoSite]
- Binding partners, no direction known: AP2M1 [HINT, HPRD, IntAct, Lit-BM-17, SPIKE; PMID 10910768, 33961781, 35271311, 26186194, 16713569]; C1orf216 [HuRI, IntAct; PMID 25416956, 32296183]; CBY1 [HuRI, IntAct; PMID 32296183]; CCDC6 [HINT, HuRI, IntAct; PMID 32203420, 33961781, 32296183]; CCL20 [HINT, SPIKE; PMID 17703191, 18239685]; CCNB1 [HPRD, Lit-BM-17; PMID 12775724]; CREBZF [HINT, HuRI, IntAct; PMID 33961781, 32296183]; DLG1 [HINT, IntAct; PMID 24550280, 30126976]; GPS2 [HINT, HuRI, IntAct; PMID 33961781, 25416956, 32296183]; HOOK2 [HPRD, HuRI, SPIKE; PMID 16189514]; MSANTD4 [HINT, HuRI, IntAct; PMID 33961781, 32296183]; REPS1 [CA1, Cui2007, HINT, HPRD, IntAct, Lit-BM-17, Wang; PMID 9395447, 32203420, 33961781, 35271311, 23414517]; SAPCD2 [HINT, HuRI, IntAct; PMID 33961781, 32296183]; SCRIB [HINT, IntAct; PMID 24550280, 30126976]; SCRIB [HINT, IntAct; PMID 24550280, 30126976]; SMARCE1 [HuRI, IntAct; PMID 25416956, 32296183]; SYNJ2BP [Cui2007, HINT, HPRD, Wang; PMID 11882656, 15451561]; TAX1BP1 [HINT, SPIKE; PMID 17703191, 18239685]; TNFRSF1A [HINT, InnateDB; PMID 15247912, 16115877]; TSFM [HINT, HuRI, IntAct; PMID 25910212, 32296183]; ZNF707 [HuRI, IntAct; PMID 25416956, 32296183]

Intercellular roles and location: intracellular, plasma membrane, transporter
NetPath pathways: Epidermal growth factor receptor (EGFR)